MNXR203624: reaction in the MetaNetX namespace

Reaction: AH2 (MNXM1105763) + 2-oxoglutarate (MNXM1368744) + okaramine A (MNXM1412210) + O2 (MNXM735438) = CO2 (MNXM13) + 12-deshydroxyl okaramine E (MNXM1412212) + succinate (MNXM25) + A (MNXM35) + H2O (WATER)
Not balanced or not checked.

The same reaction in each source database:
- Rhea 82719: okaramine A + 2-oxoglutarate + AH2 + O2 = 12-deshydroxyl okaramine E + succinate + A + CO2 + H2O
